A KEGG ortholog group

Name of this ortholog: Mesyanzhinovviridae/Herelleviridae deoxyuridylate hydroxymethyltransferase
KEGG ortholog K27551
EC: 2.1.2.-
